GLMP: pathway-derived functional interactions
Reactome functional interaction network. Organism: Homo sapiens.

- GLMP is acted on by [expression control] USF1.